Curated chemical-gene interactions, Comparative Toxicogenomics Database
Organism: Mus musculus

Interactions in context:
- the compound inhibits the reaction [2-amino-4-phosphonobutyric acid results in increased expression of DLX2 protein] (PMID 16806298)
- the compound inhibits the reaction [2-amino-4-phosphonobutyric acid results in increased expression of NES protein] (PMID 16806298)

Compound: Glycine Agents (MeSH D018684)
